Compound: Biopterin
KEGG compound C06313
Also called: 2-Amino-6-(1,2-dihydroxypropyl)-4(1H)-pteridinone

Properties:
Formula: C9H11N5O3
Exact mass: 237.0862
Mol weight: 237.22

Reactions:
Tetrahydrobiopterin + 2 NADP+ <=> Biopterin + 2 NADPH + 2 H+ (R01812, EC 1.5.1.33)
7,8-Dihydrobiopterin + NADP+ <=> Biopterin + NADPH + H+ (R12644, EC 1.5.1.33)

Pathways:
Folate biosynthesis (map00790)
Metabolic pathways (map01100)
Biosynthesis of cofactors (map01240)

Cross-references:
CAS: 22150-76-1
PubChem: 8549
ChEBI: 15373
NIKKAJI: J209.325A
